N-[2-[4-(2-methoxyphenyl)-1-piperazinyl]ethyl]-N-(2-pyridinyl)cyclohexanecarboxamide
Type: chemical
Organism: Homo sapiens
Identifier: CHEBI:125619

Targets:
N-[2-[4-(2-methoxyphenyl)-1-piperazinyl]ethyl]-N-(2-pyridinyl)cyclohexanecarboxamide (chemical) down-regulates HTR1A by chemical inhibition. Other
N-[2-[4-(2-methoxyphenyl)-1-piperazinyl]ethyl]-N-(2-pyridinyl)cyclohexanecarboxamide (chemical) down-regulates the activity of HTR1A by chemical inhibition. PMID 9550290, PMID 9760039